SynGO synapse annotation of Rapgef2
Organism: Mus musculus
Type: Gene Ontology causal activity model
Rationale: RapGEF2 (aka; PDZ-GEF1, nRap-GEP, CNrasGEF, RA-GEF) is a neural-specific activator for both mammalian Rap proteins Rap1 and Rap2 (PMID:10608883). Figure 5: reverse IPs showed RapGEF2 interacts with PSD-Zip70 (LZTS1). In cultured neurons, both proteins co-localized at dendritic puncta. PSD-Zip70 also interacted and co-localized with SPAR (SIPA1L1), which is known to be localized to the postsynaptic density (PMID:11502259). Figure 6: PSD-Zip70 modulates Rap2 activity via SPAR and RapGEF2 in cultured neurons. "Thus, the Rap2-specific activation in PSD-Zip70KO neurons may be related to the spatial association of PSD-Zip70 with SPAR and PDZ-GEF1 as a ternary complex close to Rap2 in the postsynapse." Figure 7: "We then investigated the effect of Rap2 activity on the spine morphology in WT and PSD-Zip70KO neurons. The forced expression of PDZ-GEF1 or PDZ-GEF2 reduced the size of the spine head and altered the spine shape from mushroom to thin in WT neurons (Fig. 7a-c).". Experimental description: M&M: "Cultured neurons were prepared from mouse embryonic brain on embryonic day 16.5 (E16.5)" antibody: anti-PDZ-GEF1 (H00009693) from Abnova
Gene products: Rapgef2

Annotated activities:
1. activity of Rapgef2 [PMID 26490870]
   part of: regulation of modification of postsynaptic structure (occurs in cerebral cortex) [PMID 26490870]